Receptor: Kcnn1
Organism: Mus musculus
Protein name: Small conductance calcium-activated potassium channel protein 1

Ligands in cell-cell communication lists:
- Calcium: listed by MEBOCOST; metabolite channel